Causal activity model. Organism: Homo sapiens.

1. inositol 1,4,5-trisphosphate-gated calcium channel activity, enabled by ITPR2 [sequence similarity: GO_REF:0000024]
   calcium(2+) (located in endoplasmic reticulum lumen) => calcium(2+) (located in cytoplasm) [GO_REF:0000024]
   occurs in: endoplasmic reticulum membrane [GO_REF:0000024]
   part of: release of sequestered calcium ion into cytosol [GO_REF:0000024]
   small-molecule activator (+): 1D-myo-inositol 1,4,5-trisphosphate
2. inositol 1,4,5-trisphosphate-gated calcium channel activity
   occurs in: endoplasmic reticulum membrane
   part of: release of sequestered calcium ion into cytosol
   small-molecule activator (+): 1D-myo-inositol 1,4,5-trisphosphate

Gene products: ITPR2

Model: Release of sequestered calcium ion into cytosol by ITPR2 upon 1D-myo-inositol 1,4,5-trisphosphate binding (Human)